EC 2.7.7.60: 2-C-methyl-D-erythritol 4-phosphate cytidylyltransferase (BRENDA) (part 2 of 3)

Protein in Mycobacterium tuberculosis: studied in [Richard 2001]; H37Rv [Shi 2007]; ispD (P9WKG9) [Obiol-Pardo 2010, Imlay 2016, Kumar 2020]
Reaction and mechanism in Mycobacterium tuberculosis: CTP + 2-C-methyl-D-erythritol 4-phosphate = diphosphate + 4-(cytidine 5'-diphospho)-2-C-methyl-D-erythritol (third step in MEP pathway, isoprenoid biosynthesis) [Shi 2007]
Natural substrates and products in Mycobacterium tuberculosis: CTP + 2-C-methyl-D-erythritol-4-phosphate -> diphosphate + 4-(cytidine 5'-diphospho)-2-C-methyl-D-erythritol [Richard 2001]; CTP + 2-C-methyl-D-erythritol 4-phosphate -> diphosphate + 4-(cytidine 5'-diphospho)-2-C-methyl-D-erythritol [Obiol-Pardo 2010, Imlay 2016, Kumar 2020]
Substrates and products in Mycobacterium tuberculosis: 2-C-methyl-D-erythritol 4-phosphate + ATP -> diphosphate + 4-(adenine 5'-diphospho)-2-C-methyl-D-erythritol (13% activity compared to CTP as substrate, 30°C, 15 min, pH8) [Shi 2007]; 2-C-methyl-D-erythritol 4-phosphate + CTP -> diphosphate + 4-(cytidine 5'-diphospho)-2-C-methyl-D-erythritol (30°C, 15 min, pH8; product: coupled to hydrolysis of diphosphate to phosphate followed by complex formation with ammonium molybdate-malachite green (absorbance at 630 nm)) [Shi 2007]; monofunctional enzyme [Shi 2007]; GTP, UTP and ITP are no substrates [Shi 2007]
Metals and ions in Mycobacterium tuberculosis: Co2+ [Shi 2007]; divalent cation (metal-dependent enzymatic activity) [Shi 2007]; Fe2+ [Shi 2007]; Mg2+ (preferred) [Shi 2007]; Mn2+ [Shi 2007, Obiol-Pardo 2010]; Mg2+ [Obiol-Pardo 2010]; Zn2+ [Obiol-Pardo 2010]; Mg2+ (required) [Imlay 2016]
Inhibitors (-) in Mycobacterium tuberculosis: no inhibition of Mycobacetrium tuberculosis IspD by (2,4-dichloro-phenyl)-2,3,4,9-tetrahydro-1H-pyrido[3,4-b]indol-2-ium-3-carboxylate, MMV008138 [Imlay 2016]; 1H-pyrrolo(2,3-b)quinoxaline [Kumar 2020]; 9H-pyrrolo[2,3f]quinoxaline [Kumar 2020]; but-3-enyl diphosphate [Kumar 2020]; D-erythritol 1-phosphate [Kumar 2020]; fosmidomycin [Kumar 2020]; ketoclomazone [Kumar 2020]; methyl hydroxytriazaindolizine [Kumar 2020]; inhibitor screening and enzyme-inhibitor molecular docking study using enzyme structure with bound CTP and Mg2+ (PDB ID 3Q7U). The attached CTP and Mg2+ ion are deleted from the structure, followed by refinement of the protein subunit. The crucial active site residues Gly16, Arg83, Thr84, and Thy190 play a vital role in the protein-ligand stabilization process [Kumar 2020]; prop-2-yn-1-yl trihydrogen diphosphate (schembl1651692) [Kumar 2020]; propyl trihydrogen diphosphate [Kumar 2020]; pyrrolo[1,2-a]quinoxaline [Kumar 2020]; rosuvastatin (RST, significantly interacts at the active site of the enzyme. Active-site residues Gly16, Arg83, Thr84, and Thy190 are potentially contributing to the protein-ligand interaction) [Kumar 2020]; sulfanilamide [Kumar 2020]; triazolopyrimidine derivative (PubChem CID 330031) [Kumar 2020]
KM in Mycobacterium tuberculosis: 0.043 mM for 2-C-methyl-D-erythritol 4-phosphate [Shi 2007]; 0.092 mM for CTP [Shi 2007]; 0.043 mM for 2-C-methyl-D-erythritol 4-phosphate (calculated affinity) [Obiol-Pardo 2010]; 0.092 mM for CTP (calculated affinity) [Obiol-Pardo 2010]
kcat in Mycobacterium tuberculosis: for ATP (13% activity compared to CTP) [Shi 2007]; 3.4 s-1 for CTP (slightly lower than from bacterial and plant sources) [Shi 2007]
Specific activity in Mycobacterium tuberculosis: 7.8 µmol/min/mg [Shi 2007]
Function in Mycobacterium tuberculosis: physiological function (2C-methyl-D-erythritol-4-phosphate cytidylyltransferase is the third enzyme in the MEP pathway for isoprenoid biosynthesis) [Obiol-Pardo 2010]; malfunction (the inhibition of DXR (EC 1.1.1.267, MEP synthase) dramatically reduces IspD function in cells. Phosphonic acid antibiotic fosmidomycin is a substrate mimic and inhibitor of DXR. The inhibition of downstream enzyme IspD is also metabolically apparent in fosmidomycin-treated cells, although IspD homologues are not directly inhibited by fosmidomycin in vitro) [Imlay 2016]; physiological function (enzyme IspD (MEP cytidyltransferase) catalyzes the cytidylation of MEP to cytidine diphosphate methylerythritol (CDP-ME)) [Imlay 2016]; the enzyme's catalytic pocket, which actively participates in interaction with ligands, mainly consists of polar amino acid residues, three-dimensional modeling of the IspD protein [Kumar 2020]
Subunits in Mycobacterium tuberculosis: homodimer [Shi 2007]; dimer (the beta-domains of the monomers are mainly responsible for the formation of the dimer) [Kumar 2020]
Molecular weight in Mycobacterium tuberculosis: 26110 Da (deduced from primary sequence) [Shi 2007]; 26110 Da (SDS-polyacrylamide gel electrophoresis and mass spectrometry) [Shi 2007]; 52000 Da (native polyacrylamide gel electrophoresis) [Shi 2007]
pH optimum in Mycobacterium tuberculosis: 8 [Shi 2007]; 7 (assay at) [Imlay 2016]
pH range in Mycobacterium tuberculosis: 6-9 [Obiol-Pardo 2010]
Temperature optimum in Mycobacterium tuberculosis: 37 °C (assay at) [Imlay 2016]
Temperature range in Mycobacterium tuberculosis: 50 °C (sharp decrease in activity above) [Shi 2007]; 80 °C (no remaining activity) [Shi 2007]
Thermal stability in Mycobacterium tuberculosis: 25-40 °C (native-like tertiary structure, shapes of protein similar at 25°C, 30°C, and 40°C) [Shi 2007]; 50-80 °C (unstable at temperature above 50°C, estimated by circular dichroism at 25°C to 80°C (far-UV and near-UV spectra) and after 10 min equilibration, partly integer secondary structure, occurrence of thermally-induced unfolding correlated with catalytic activity loss) [Shi 2007]
Storage in Mycobacterium tuberculosis: -80°C, several months [Shi 2007]; 4°C, one month [Shi 2007]
Cloning in Mycobacterium tuberculosis: from genomic DNA in pET28a for expression with N-terminal hexa-His tag in Escherichia coli BL21 (DE3) for 12 h at 16°C [Shi 2007]; gene ispD, recombinant expression od wild-type enzyme in Escherichia coli [Imlay 2016]
Purification in Mycobacterium tuberculosis: at 4°C, from bacterial lysate by Ni-NTA metal affinity chromatography (elution with 200 mM imidazole), dialysis, concentration by ultrafiltration, yield of 2.8 mg/l culture [Shi 2007]; recombinant His-tagged enzyme from Escherichia coli by nickel affinity chromatography and gel filtration [Imlay 2016]
Application in Mycobacterium tuberculosis: drug development (insights in structure and function of MtIspD) [Shi 2007]; medicine (the structure of CMS of Mycobacterium tuberculosis could be a starting point for structure-based design of new antituberculosis drugs) [Obiol-Pardo 2010]
Names used in Mycobacterium tuberculosis: 2-C-methyl-D-erythritol 4-phosphate cytidyltransferase [Shi 2007]; IspD [Shi 2007, Imlay 2016, Kumar 2020]; MEP cytidyltransferase [Shi 2007, Imlay 2016]; MtIspD (ispD gene from Mycobacterium tuberculosis H37Rv, Rv3582c) [Shi 2007]; 2C-methyl-D-erythritol-4-phosphate cytidylyltransferase [Obiol-Pardo 2010]; CMS [Obiol-Pardo 2010]; MtIspD [Imlay 2016]; Rv3582c [Imlay 2016]

Protein in Plasmodium vivax: PVX_081425 (A5K9U5) [Imlay 2016]; PVX_081425 (A5K9U5) (obtained from clinical isolates) [Saggu 2018]
Natural substrates and products in Plasmodium vivax: CTP + 2-C-methyl-D-erythritol 4-phosphate -> diphosphate + 4-(cytidine 5'-diphospho)-2-C-methyl-D-erythritol [Imlay 2016, Saggu 2018]
Substrates and products in Plasmodium vivax: dCTP + 2-C-methyl-D-erythritol 4-phosphate -> diphosphate + 4-(deoxycytidine 5'-diphospho)-2-C-methyl-D-erythritol [Saggu 2018]; the PvIspD enzyme is highly specific for CTP, 20% of the activity with CTP is shown with dCTP, and below 10% activity with ATP, dATP, dGTP, and dTTP [Saggu 2018]
Metals and ions in Plasmodium vivax: Mg2+ (required) [Imlay 2016]; Mg2+ (the PvIspD enzyme is highly specific for Mg2+ ions) [Saggu 2018]; poor activity with Mn2+, no activity with Ca2+, Co2+, Cu2+, and Zn2+ [Saggu 2018]
Inhibitors (-) in Plasmodium vivax: (2,4-dichloro-phenyl)-2,3,4,9-tetrahydro-1H-pyrido[3,4-b]indol-2-ium-3-carboxylate (MMV008138, Plasmodium vivax IspD (PvIspD) is potently inhibited by 1R,3S-MMV008138. IspD binding mode analysis, overview) [Imlay 2016]; 7-hydroxy-[1,2,4] triazolo[1,5-a] pyrimidine (azolopyrimidine, docking reveals strong hydrogen bonds with CTP-specific (T326, K406, R431, and K548) and MEP-specific (D428, R431, T525, and K548) amino acid residues of PvIspD protein. A salt-bridge formation is also observed with K406 and D428 residues similar to CTP) [Saggu 2018]; cefepime (interaction with residues T525 and K548) [Saggu 2018]; domiphen bromide (interaction with residue Thr 525) [Saggu 2018]; fosmidomycin (Fos, a well-known inhibitor of DXR/IspC enzyme. Strong interaction of Fos with PvIspD enzyme, where hydrogen bonds are observed between Fos and amino acid residues D428, R431, Q493, T523, D524, T525 and K548 of PvIspD enzyme. residues R431 and K548 which form the salt bridge with CTP are observed to form a bridge with the negatively charged phosphate group of Fos) [Saggu 2018]; MMV008138 (weak inhibition of Plasmodium vivax IspD, the compound is a competitive inhibitor of PvIspD at lower concentrations of CTP, interaction with residues D428, T525, and K548) [Saggu 2018]; docking study [Saggu 2018]; rifampicin (a prokaryotic transcription inhibitor, interaction with residues T326, R431, T525, and K548) [Saggu 2018]; tunicamycin (interaction with residues V323, T324, T326, D338, L381, L384, K406, and T491) [Saggu 2018]
Ki in Plasmodium vivax: 0.00000233 mM for cefepime (pH 7.9, 37°C, recombinant enzyme) [Saggu 2018]; 0.0000759 mM for rifampicin (pH 7.9, 37°C, recombinant enzyme) [Saggu 2018]; 0.000169 mM for domiphen bromide (pH 7.9, 37°C, recombinant enzyme) [Saggu 2018]; 0.00131 mM for tunicamycin (pH 7.9, 37°C, recombinant enzyme) [Saggu 2018]; 0.0015 mM for fosmidomycin (pH 7.9, 37°C, recombinant enzyme) [Saggu 2018]
IC50 in Plasmodium vivax: 0.00031 mM for (2,4-dichloro-phenyl)-2,3,4,9-tetrahydro-1H-pyrido[3,4-b]indol-2-ium-3-carboxylate (recombinant wild-type enzyme, pH 7.0, 37°C) [Imlay 2016]
KM in Plasmodium vivax: 0.02305 mM for CTP (pH 7.9, 37°C, recombinant enzyme) [Saggu 2018]; 0.02513 mM for 2-C-methyl-D-erythritol 4-phosphate (pH 7.9, 37°C, recombinant enzyme) [Saggu 2018]
Function in Plasmodium vivax: malfunction (the inhibition of DXR (EC 1.1.1.267, MEP synthase) dramatically reduces IspD function in cells. Phosphonic acid antibiotic fosmidomycin is a substrate mimic and inhibitor of DXR. The inhibition of downstream enzyme IspD is also metabolically apparent in fosmidomycin-treated cells, although IspD homologues are not directly inhibited by fosmidomycin in vitro) [Imlay 2016]; physiological function (enzyme IspD (MEP cytidyltransferase) catalyzes the cytidylation of MEP to cytidine diphosphate methylerythritol (CDP-ME)) [Imlay 2016]; molecular dynamics simulation, homology PvIspD structure prediction by comparative modeling technique using the Escherichia coli IspD crystal structure (PDB ID 1I52) as template, and three-dimensional modeling of PvIspD. The conserved domain (NCBI) analysis of translated sequences (619 a.a.) shows the presence of Glycosyl transferase family A (GT-A) domain spanning the amino acid residues 191-558. The two signature motifs of the IspD proteins in this domain viz. GXG and [IVT]-[LIVMC]-[IVT]-[HS]-D-[SGAV]-[AV]-R are also observed in PVX_081425 and all Indian PvIspD sequences by PROSITE as 199GXG201 and 424ILVHDGAR431. Key residues R431 and K548 form the salt bridge with CTP [Saggu 2018]
Molecular weight in Plasmodium vivax: 118000 Da (recombinant MBP-tagged enzyme, gel filtration) [Saggu 2018]
pH optimum in Plasmodium vivax: 7 (assay at) [Imlay 2016]; 7.9 (assay at) [Saggu 2018]
Temperature optimum in Plasmodium vivax: 37 °C (assay at) [Imlay 2016, Saggu 2018]
Cloning in Plasmodium vivax: gene ispD, recombinant expression of a synthetic gene encoding codon-optimized PvISPD (PVX_081425) with a truncated N-terminal apicoplast localization sequence in Escherichia coli [Imlay 2016]; gene PvispD, DNA and amino acid sequence determination and analysis, phylogenetic analysis of ispD proteins, recombinant expression of MBP-tagged PvIspD fusion protein in Escherichia coli strain ER2523 from plasmid pMALc2X-PvispD [Saggu 2018]
Purification in Plasmodium vivax: recombinant His-tagged wild-enzyme from Escherichia coli by nickel affinity chromatography [Imlay 2016]
Application in Plasmodium vivax: drug development (2-C-methyl-D-erythritol 4-phosphate cytidyltransferase, enzyme IspD, is a potential therapeutic drug target in Plasmodium vivax) [Saggu 2018]
Names used in Plasmodium vivax: IspD [Imlay 2016, Saggu 2018]; MEP cytidyltransferase [Imlay 2016]; PvIspD [Imlay 2016, Saggu 2018]; PVX_081425 [Imlay 2016]

Protein in Bacillus subtilis: ispD (Q06755) [Jin 2016]
Reaction and mechanism in Bacillus subtilis: CTP + 2-C-methyl-D-erythritol 4-phosphate = diphosphate + 4-(cytidine 5'-diphospho)-2-C-methyl-D-erythritol (conformational change of P-loop in the catalysis, concerted movements of the P-loop and L2-loop may be essential during the catalytic reaction, modeling) [Jin 2016]
Natural substrates and products in Bacillus subtilis: CTP + 2-C-methyl-D-erythritol 4-phosphate -> diphosphate + 4-(cytidine 5'-diphospho)-2-C-methyl-D-erythritol [Jin 2016]
Metals and ions in Bacillus subtilis: Mg2+ (required) [Jin 2016]
KM in Bacillus subtilis: kinetic analysis [Jin 2016]; 0.1248 mM for 2-C-methyl-D-erythritol 4-phosphate (recombinant detagged enzyme, pH 8.0, 30°C) [Jin 2016]; 0.1328 mM for CTP (recombinant detagged enzyme, pH 8.0, 30°C) [Jin 2016]
kcat in Bacillus subtilis: 36.35 s-1 for 2-C-methyl-D-erythritol 4-phosphate (recombinant detagged enzyme, pH 8.0, 30°C) [Jin 2016]; 71.24 s-1 for CTP (recombinant detagged enzyme, pH 8.0, 30°C) [Jin 2016]
kcat/KM in Bacillus subtilis: 291.3 mM-1 s-1 for 2-C-methyl-D-erythritol 4-phosphate (recombinant detagged enzyme, pH 8.0, 30°C) [Jin 2016]; 536.5 mM-1 s-1 for CTP (recombinant detagged enzyme, pH 8.0, 30°C) [Jin 2016]
Function in Bacillus subtilis: the concerted movements of the P-loop and loops close to the active site are essential in the reaction catalyzed by IspD. The intact P-loop is observed in the apo structure of IspD enzyme. The P-loop comprising residues 8-21 in the apo form I are refined satisfactorily, the B-factor of 30 A2 is almost the same as the average B-factor of all the protein atoms, this loop is highly conserved in the IspD enzymes. BsIspD structure, overview. The active site of BsIspD is covered by P-loop; hydrogen bonding interactions are formed between P-loop and adjacent residues. Upon CTP binding, conformational changes are observed on P-loop, L1-loop and L2-loop. The N-terminal half of the P-loop flips upward from active pocket and the C-terminal half flips down right, the active pocket is open to accommodate the CTP. A cleft is formed between L1-loop and P-loop, favoring for the binding of the cytosine base of CTP, at the same time, the residue Arg15 in the P-loop forms hydrogen bond to the residue Thr211 in L2-loop [Jin 2016]; physiological function (2-C-methyl-D-erythritol 4-phosphate cytidyltransferase (IspD) is an essential enzyme in the mevalonate-independent pathway of isoprenoid biosynthesis. This enzyme catalyzes 2-C-methyl-derythritol 4-phosphate (MEP) and cytosine triphosphate (CTP) to 4-diphosphocytidyl-2-C-methyl-derythritol (CDPME) and diphosphate) [Jin 2016]
Subunits in Bacillus subtilis: dimer (two crystal structures of BsIspD are determined in orthorhombic crystal form with space group P212121 and P21212, named apo form I and II, respectively. In the apo form I, two molecules in the asymmetric unit are related by 2fold sysmetry and form a dimer. In the apo form II, only one molecule is retained in the asymmetric unit, the functional dimer is formed by the sysmetry operation) [Jin 2016]; the subunit structure of BsIspD is of a compact alpha/beta fold from which a long beta-meander extended. The core of the enzyme consists of a seven beta-sheets ( beta2, beta1, beta4, beta9, beta5, beta8, beta10 ) where all strands are parallel, apart from beta8 and beta2. The beta-meander lay between antiparallel strands beta6 and beta7 and made the major contribution to the dimer interface, and the lesser contribution came from the side-chain interactions of the residues on the alpha-helix fragment at the C-terminus. BsIspD structure, overview [Jin 2016]
pH optimum in Bacillus subtilis: 8 (assay at) [Jin 2016]
Temperature optimum in Bacillus subtilis: 30 °C (assay at) [Jin 2016]
Crystal structure in Bacillus subtilis: purified IspD and IspD complexed with CTP and Mg2+, hanging drop vapour diffusion method, for the apoenzyme, 8 mg/ml protein in 25 mM Tris-HCl, pH 8.0, and 0.1 M NaCl, is mixed with 0.1 M Tris (pH 8.5), 20% v/v PEG monomethyl ether 2000, for the complexed enzyme 8 mg/ml protein in 25 mM Tris-HCl, pH 8.0, and 0.1 M NaCl, is mixed with 0.2 M MgCl2, 0.1 M HEPES, pH 7.5, 25% v/v PEG 3350, 18°C, X-ray diffraction structure determination and analysis, molecular replacement using the monomer of IspD enzyme from Arabidopsis thaliana (AtIspD) (PDB ID 2yc3) as template [Jin 2016]
Cloning in Bacillus subtilis: gene ispD, recombinant expression of GST-tagged enzyme in Escherichia coli strain DH5alpha [Jin 2016]
Purification in Bacillus subtilis: recombinant GST-tagged enzyme from Escherichia coli strain DH5alpha by glutathione affinity chromatography, the GST tag is removed by Prescission Protease (PPase) enzyme, and followed by anion exchange chromatography and gel filtration, to 99% homogeneity [Jin 2016]
Names used in Bacillus subtilis: 2-C-methyl-D-erythritol-4-phosphate cytidyltransferase [Jin 2016]; BsIspD [Jin 2016]; CDPME synthetase [Jin 2016]; IspD [Jin 2016]

Protein in Arabidopsis thaliana: studied in [Rohdich 2000, Rohdich 1999]; ISPD (P69834) [Gabrielsen 2006]
Natural substrates and products in Arabidopsis thaliana: CTP + 2-C-methyl-D-erythritol-4-phosphate -> diphosphate + 4-(cytidine 5'-diphospho)-2-C-methyl-D-erythritol [Rohdich 1999]
Substrates and products in Arabidopsis thaliana: CTP + 2-C-methyl-D-erythritol 4-phosphate <=> diphosphate + 4-(cytidine 5'-diphospho)-2-C-methyl-D-erythritol (ATP, UTP, GTP, ITP, dTTP, dGTP, dCTP ann dATP tested as substrates besides CTP) [Rohdich 2000]
Metals and ions in Arabidopsis thaliana: Mg2+ (absolute requirement of divalent metal ions like Ni2+, Mn2+, Co2+, Ca2+, Cu2+ and Zn2+ for catalytic acitvity, maximum activity with Mg2+) [Rohdich 2000]; Mg2+ [Rohdich 1999]
KM in Arabidopsis thaliana: 0.114 mM for CTP [Rohdich 2000]; 0.5 mM for 4-(cytidine 5'-diphospho)-2-C-methyl-D-erythritol [Rohdich 2000]
kcat in Arabidopsis thaliana: 26 s-1 for CTP (per subunit) [Rohdich 2000]
Specific activity in Arabidopsis thaliana: 33 µmol/min/mg (cell extract) [Rohdich 2000]; 67 µmol/min/mg (pure protein) [Rohdich 2000]
Localisation in Arabidopsis thaliana: chloroplast [Rohdich 2000]; plastid [Rohdich 2000, Rohdich 1999]
Subunits in Arabidopsis thaliana: x * 29000, SDS-PAGE, x * 25472 is predicted from sequence of c DNA [Rohdich 2000]
Molecular weight in Arabidopsis thaliana: 25472 Da (x * 29000, SDS-PAGE, x * 25472 is predicted from sequence of c DNA) [Rohdich 2000]; 29000 Da (x * 29000, SDS-PAGE, x * 25472 is predicted from sequence of c DNA) [Rohdich 2000]
pH optimum in Arabidopsis thaliana: 8 [Rohdich 2000, Rohdich 1999]
Temperature optimum in Arabidopsis thaliana: 37 °C (assay at) [Rohdich 2000, Rohdich 1999]
Crystal structure in Arabidopsis thaliana: catalytic domain of recombinant enzyme, structure contains a cytidine monophosphate bound in the active site suggesting a mechanism for feedback regulation of enzyme activity [Gabrielsen 2006]
Cloning in Arabidopsis thaliana: expressed in Escherichia coli M15(pREP4) [Rohdich 2000]
Purification in Arabidopsis thaliana: Source 15 Q and Superdex 200 column [Rohdich 2000]

Protein in Francisella tularensis subsp. novicida: ispD (A0Q5K1) [Haymond 2018]
Natural substrates and products in Francisella tularensis subsp. novicida: CTP + 2-C-methyl-D-erythritol 4-phosphate -> diphosphate + 4-(cytidine 5'-diphospho)-2-C-methyl-D-erythritol [Haymond 2018]
Metals and ions in Francisella tularensis subsp. novicida: Mg2+ (required) [Haymond 2018]
Inhibitors (-) in Francisella tularensis subsp. novicida: 6-hydroxy-DL-DOPA [Haymond 2018]; aurintricarboxylic acid [Haymond 2018]; chelerythrine [Haymond 2018]; dequalinium [Haymond 2018]; fosmidomycin [Haymond 2018]; MMV008138 [Haymond 2018]; bench-scale high-throughput screening to identify inhibitors of MEP cytidylyltransferase (IspD) using purified, recombinant IspD, a commercially available 1280 compound molecular library, and a 150 sample, in-house prepared, natural product extract library. The enzyme activity is not affected by 0.01% Triton X-100, but inhibition is attenuated in the presence of Triton X-100 for all inhibitors, except 6-hydroxy-DL-DOPA [Haymond 2018]; quercetin (quercetin is retained as a lead molecule for inhibition of IspD, 96% inhibition at 0.1 mM) [Haymond 2018]; U-74389G maleate [Haymond 2018]
Function in Francisella tularensis subsp. novicida: metabolism (the MEP cytidylyltransferase, or IspD catalyzes the second committed step of the methyl erythritol phosphate (MEP) pathway. The MEP pathway is essential for the production of isoprenoids) [Haymond 2018]
pH optimum in Francisella tularensis subsp. novicida: 8.2 (assay at) [Haymond 2018]
Temperature optimum in Francisella tularensis subsp. novicida: 37 °C (assay at) [Haymond 2018]
Cloning in Francisella tularensis subsp. novicida: gene ispD, recombinant expression of His-tagged enzyme in Escherichia coli strain BL21 Codon Plus (DE3)-RIL [Haymond 2018]
Purification in Francisella tularensis subsp. novicida: recombinant His-tagged enzyme from Escherichia coli strain BL21 Codon Plus (DE3)-RIL by metal affinity chromatography and ultrafiltration [Haymond 2018]
Application in Francisella tularensis subsp. novicida: drug development (the methyl erythritol phosphate (MEP) pathway, including enzyme MEP cytidylyltransferase (IspD), represents an attractive series of targets for antibiotic design, considering each enzyme of the pathway is both essential and has no human homologues) [Haymond 2018]
Names used in Francisella tularensis subsp. novicida: FtIspD [Haymond 2018]; IspD [Haymond 2018]; MEP cytidylyltransferase [Haymond 2018]

Protein in Francisella tularensis: studied in [Tsang 2011]
Substrates and products in Francisella tularensis: CTP + 2-C-methyl-D-erythritol 4-phosphate -> diphosphate + 4-(cytidine 5'-diphospho)-2-C-methyl-D-erythritol [Tsang 2011]
Metals and ions in Francisella tularensis: Mg2+ (preferred cation) [Tsang 2011]
KM in Francisella tularensis: 0.073 mM for CTP (pH 8.0, 37°C) [Tsang 2011]; 0.178 mM for 2-C-methyl-D-erythritol 4-phosphate (pH 8.0, 37°C) [Tsang 2011]
kcat in Francisella tularensis: 0.8 s-1 for CTP (pH 8.0, 37°C) [Tsang 2011]; 1 s-1 for 2-C-methyl-D-erythritol 4-phosphate (pH 8.0, 37°C) [Tsang 2011]
kcat/KM in Francisella tularensis: 5.66 mM-1 s-1 for 2-C-methyl-D-erythritol 4-phosphate (pH 8.0, 37°C) [Tsang 2011]
Post-translational modification in Francisella tularensis: phosphoprotein [Tsang 2011]
Variants in Francisella tularensis: T141D (mutant shows only 25% of wild-type activity) [Tsang 2011]; T141E (mutant catalytically inactive) [Tsang 2011]
Subunits in Francisella tularensis: dimer (gel filtration) [Tsang 2011]
Molecular weight in Francisella tularensis: 25900 Da (predicted from cDNA) [Tsang 2011]
pH optimum in Francisella tularensis: 8 (assay at) [Tsang 2011]
Temperature optimum in Francisella tularensis: 37 °C (assay at) [Tsang 2011]
Cloning in Francisella tularensis: expressed in Escherichia coli as a His-tagged fusion protein [Tsang 2011]
Purification in Francisella tularensis: using metal affinity chromatography [Tsang 2011]
Names used in Francisella tularensis: MEP cytidylyltransferase [Tsang 2011]

Protein in Streptomyces coelicolor: CH999 [Cane 2001]
Natural substrates and products in Streptomyces coelicolor: CTP + 2-C-methyl-D-erythritol-4-phosphate -> diphosphate + 4-(cytidine 5'-diphospho)-2-C-methyl-D-erythritol (part of mevalonate-indpendent pathway for isoprenoid biosynthesis) [Cane 2001]
Substrates and products in Streptomyces coelicolor: CTP + 2-C-methyl-D-erythritol 4-phosphate -> diphosphate + 4-(cytidine 5'-diphospho)-2-C-methyl-D-erythritol [Cane 2001]
KM in Streptomyces coelicolor: 1.45 mM for CTP [Cane 2001]; 3.26 mM for 2-C-methyl-D-erythritol-4-phosphate [Cane 2001]
kcat in Streptomyces coelicolor: 1.4 s-1 for 2-C-methyl-D-erythritol-4-phosphate [Cane 2001]; 6 s-1 for CTP [Cane 2001]
Specific activity in Streptomyces coelicolor: 0.00335 µmol/min/mg (assay with D-1-deoxyxylulose-5-phosphate or 2-C-methyl-D-erythritol-4-phosphate) [Cane 2001]
Subunits in Streptomyces coelicolor: x * 27712, ES-MS [Cane 2001]
Molecular weight in Streptomyces coelicolor: 27712 Da (x * 27712, ES-MS) [Cane 2001]
pH optimum in Streptomyces coelicolor: 7.9 [Cane 2001]
Temperature optimum in Streptomyces coelicolor: 30 °C [Cane 2001]
Cloning in Streptomyces coelicolor: expressed in Escherichia coli BL21(DE3)-RP [Cane 2001]
Purification in Streptomyces coelicolor: Q-Sepharose, Phenyl-Sepharose, Superdex HiLoad [Cane 2001]

Protein in Artemisia annua: A0A1B2G2H8 [Zhang 2016]
Natural substrates and products in Artemisia annua: CTP + 2-C-methyl-D-erythritol 4-phosphate -> diphosphate + 4-(cytidine 5'-diphospho)-2-C-methyl-D-erythritol [Zhang 2016]
Function in Artemisia annua: physiological function (enzyme MCT plays an influential role in isoprenoid biosynthesis) [Zhang 2016]
Expression in Artemisia annua: up-regulated (expression of gene MCT is induced by methyljasmonate) [Zhang 2016]
Localisation in Artemisia annua: chloroplast [Zhang 2016]
Source tissue in Artemisia annua: flower (low expression level) [Zhang 2016]; leaf (low expression level) [Zhang 2016]; root (low expression level) [Zhang 2016]; secretory trichome (high expression level) [Zhang 2016]; stem (low expression level) [Zhang 2016]
Cloning in Artemisia annua: gene MCT, DNA and amino acid sequence determination and analysis, recombinant expression of GFP-tagged enzyme in Artemisia annua chloroplasts, recombinant overexpression in Arabidopsis thaliana leading to increases in chlorophyll a and b and carotinoid contents [Zhang 2016]
Names used in Artemisia annua: AaMCT [Zhang 2016]; MCT [Zhang 2016]

Protein in Hevea brasiliensis: HbCMS (A9ZN09), HbCMS (A9ZN10) [Sando 2008]
Natural substrates and products in Hevea brasiliensis: CTP + 2-C-methyl-D-erythritol 4-phosphate -> diphosphate + 4-(cytidine 5'-diphospho)-2-C-methyl-D-erythritol [Sando 2008]
Function in Hevea brasiliensis: physiological function (enzyme is part of the MEP pathway of biosynthesis of isoprenoid precursors) [Sando 2008]
Source tissue in Hevea brasiliensis: latex [Sando 2008]
Cloning in Hevea brasiliensis: into the vector pT7Blue for sequencing, a cDNA library is constructed in a PDONR222 vector [Sando 2008]
Names used in Hevea brasiliensis: 2-C-methyl-D-erythritol 4-phosphate cytidylyltransferase [Sando 2008]; CMS [Sando 2008]; HbCMS [Sando 2008]; HbCMS1 [Sando 2008]; HbCMS2 [Sando 2008]; MEP cytidylyltransferase [Sando 2008]

References:
[Cane 2001] Cane, D.E.; Chow, C.; Lillo, A.; Kang, I. Molecular cloning, expression and characterization of the first three genes in the mevalonate-independent isoprenoid pathway in Streptomyces coelicolor (2001), Bioorg. Med. Chem., 9, 1467-1477.
[Richard 2001] Richard, S.B.; Bowman, M.E.; Kwiatkowski, W.; Kang, L.; Chow, C.; Lillo, A.M.; Cane, D.E.; Noel, J.P. Structure of 4-diphosphocytidyl-2-C-methylerythritol synthetase involved in mevalonate-independent isoprenoid biosynthesis (2001), Nature Struct. Biol., 8, 641-648.
[Rohdich 2000] Rohdich, F.; Wungsintaweekul, J.; Eisenreich, W.; Richter, G.; Schuhr, C.A.; Hecht, S.; Zenk, M.H.; Bacher, A. Biosynthesis of terpenoids: 4-diphosphocytidyl-2C-methyl-D-erythritol synthase of Arabidopsis thaliana (2000), Proc. Natl. Acad. Sci. USA, 97, 6451-6456.
[Rohdich 1999] Rohdich, F.; Wungsintaweekul, J.; Fellermeier, M.; Sagner, S.; Herz, S.; Kis, K.; Eisenreich, W.; Bacher, A.; Zenk, M.H. Cytidine 5'-triphosphate-dependent biosynthesis of isoprenoids: YgbP protein of Escherichia coli catalyzes the formation of 4-diphosphocytidyl-2-C-methylerythritol (1999), Proc. Natl. Acad. Sci. USA, 96, 11758-11763.
[Gabrielsen 2006] Gabrielsen, M.; Kaiser, J.; Rohdich, F.; Eisenreich, W.; Laupitz, R.; Bacher, A.; Bond, C.S.; Hunter, W.N. The crystal structure of a plant 2C-methyl-D-erythritol 4-phosphate cytidylyltransferase exhibits a distinct quaternary structure compared to bacterial homologues and a possible role in feedback regulation for cytidine monophosphate (2006), FEBS J., 273, 1065-1073.
[Sando 2008] Sando, T.; Takeno, S.; Watanabe, N.; Okumoto, H.; Kuzuyama, T.; Yamashita, A.; Hattori, M.; Ogasawara, N.; Fukusaki, E.; Kobayashi, A. Cloning and characterization of the 2-C-methyl-D-erythritol 4-phosphate (MEP) pathway genes of a natural-rubber producing plant, Hevea brasiliensis (2008), Biosci. Biotechnol. Biochem., 72, 2903-2917.
[Shi 2007] Shi, W.; Feng, J.; Zhang, M.; Lai, X.; Xu, S.; Zhang, X.; Wang, H. Biosynthesis of isoprenoids: characterization of a functionally active recombinant 2-C-methyl-D-erythritol 4-phosphate cytidyltransferase (IspD) from Mycobacterium tuberculosis H37Rv (2007), J. Biochem. Mol. Biol., 40, 911-920.
[Obiol-Pardo 2010] Obiol-Pardo, C.; Cordero, A.; Rubio-Martinez, J.; Imperial, S. Homology modeling of Mycobacterium tuberculosis 2C-methyl-D-erythritol-4-phosphate cytidylyltransferase, the third enzyme in the MEP pathway for isoprenoid biosynthesis (2010), J. Mol. Model., 16, 1061-1073.
[Tsang 2011] Tsang, A.; Seidle, H.; Jawaid, S.; Zhou, W.; Smith, C.; Couch, R. Francisella tularensis 2-C-Methyl-D-Erythritol 4-phosphate Cytidylyltransferase: Kinetic characterization and phosphoregulation (2011), PLoS ONE, 6, e20884.
[Imlay 2016] Imlay, L.; Armstrong, C.; Masters, M.; Li, T.; Price, K.; Edwards, R.; Mann, K.; Li, L.; Stallings, C.; Berry, N.; O'Neill, P.; Odom, A. Plasmodium IspD (2-C-methyl-D-erythritol 4-phosphate cytidyltransferase), an essential and druggable antimalarial target (2016), ACS Infect. Dis., 1, 157-167 .
[Haymond 2018] Haymond, A.; Dowdy, T.; Johny, C.; Johnson, C.; Ball, H.; Dailey, A.; Schweibenz, B.; Villarroel, K.; Young, R.; Mantooth, C.J.; Patel, T.; Bases, J.; Dowd, C.S.; Couch, R.D. A high-throughput screening campaign to identify inhibitors of DXP reductoisomerase (IspC) and MEP cytidylyltransferase (IspD) (2018), Anal. Biochem., 542, 63-75 .
[Saggu 2018] Saggu, G.S.; Garg, S.; Pala, Z.R.; Kochar, S.K.; Saxena, V. Deciphering the role of IspD (2-C-methyl-D-erythritol 4-phosphate cytidyltransferase) enzyme as a potential therapeutic drug target against Plasmodium vivax (2018), Gene, 675, 240-253 .
[Kumar 2020] Kumar, P.; Kumar, M.; Kumar, H.; Rana, S.; Kumar, J.; Sahoo, G. In silico targeting methylerythritol phosphate pathway IspD enzyme of Mycobacterium tuberculosis for novel anti-mycobacterial drug discovery (2020), J. Appl. Pharm. Sci., 10, 23-29 .
[Jin 2016] Jin, Y.; Liu, Z.; Li, Y.; Liu, W.; Tao, Y.; Wang, G. A structural and functional study on the 2-C-methyl-D-erythritol-4-phosphate cytidyltransferase (IspD) from Bacillus subtilis (2016), Sci. Rep., 6, 36379 .
[Zhang 2016] Zhang, M.; Xiang, L.; Wang, H.; Lan, X.; Chen, M.; Liao, Z. Molecular cloning and characterization of the 2-C-methyl-D-erythritol 4-phosphate cytidylyltransferase gene from Artemisia annua L (2016), Yao Xue Xue Bao, 51, 1334-1339 .